RBPJL (recombination signal binding protein for immunoglobulin kappa J region like)
Homo sapiens, CollecTRI2

Regulator class: DNA-binding transcription factor
Content: signed links from curated resources and from text mining of abstracts (ExTRI2); counts in brackets are statements of an increase or a decrease

Activated targets (2):
- CEL (carboxyl ester lipase): ExTRI2; PMID 29302047
- CTRB1 (chymotrypsinogen B1): ExTRI2 (3 up, 0 down); PMID 34666113, 29302047

Repressed targets (2):
- ARID5A (AT-rich interaction domain 5A): ExTRI2 (0 up, 2 down); PMID 35725649
- STAT3 (signal transducer and activator of transcription 3): ExTRI2; PMID 35725649
